# atoA, acetyl-CoA:acetoacetyl-CoA transferase, beta subunit (Escherichia coli K-12)

Lipid-related gene in the LIPID MAPS Proteome Database (LMP007697). Gene ID 946719. UniProt P76459.

Synonyms: ECK2215; JW2216
Summary: Based on sequence similarity, AtoA is predicted to be an acetate CoA-transferase . [More information is available at EcoCyc: EG11670].
Catalytic Activity: Acyl-CoA + acetate = a fatty acid anion + acetyl-CoA.
Pathway: Lipid metabolism; short-chain fatty acid metabolism.
Similarity: Belongs to the 3-oxoacid CoA-transferase subunit B family. {ECO:0000305}.
Subunit: Heterodimer. {ECO:0000250}.
KEGG pathways: Aminobenzoate degradation; Butanoate metabolism; Lysine degradation; Metabolic pathways; Microbial metabolism in diverse environments; Propanoate metabolism; Two-component system
BioCyc pathways: acetoacetate degradation (to acetyl CoA)
GO function: acetate CoA-transferase activity (IMP)
GO process: short-chain fatty acid metabolic process (IEA)
Domains: 3-oxoacid CoA-transferase, subunit B; Coenzyme A transferase active site; Coenzyme A transferase family I